Automatic matches of the figure's words to Homo sapiens gene names (unchecked): TAM, MTOR, APC, POLI, CD28

Caption: T lymphocytes need DC-derived co-stimulatory signals for tumoricidal properties (A). It is believed that the PD-1/PD-L1 pathway is directly integral to anti-tumor activity in T cells. Tumor cells can exploit PD-1/PD-L1 pathway by upregulating PD-L1, which binds PD-1 on T cells, leading to the inhibition of downstream effectors such as RAS, PI3K, AKT, and ERK. Along with these changes, the production and release of cytokines were diminished, and the tumoricidal properties of T cells (B). By the control of ICIs, the mutual interaction between PD-1 and PD-L1 is damped, followed by restoring tumor-specific T cell function. TAMs: Tumor-associated macrophages; MDSCs: Myeloid-derived suppressor cells; APCs: Antigen-presenting cells; TME: Tumor microenvironment; CSC: Cancer stem cells; TCR: T-cell receptor. Reproduced with Permission [54]. Biomedicine & Pharmacotherapy. 2024
Paper: Application of dendritic cell extracellular vesicles as a valid nanoparticle platform for cancer therapies: a narrative review. Fereshteh Vaziri Nezamdoust, et al. Stem Cell Res Ther. 2026;17(NA). PMC13231662, F3
Pathway figure: T lymphocytes need DC-derived co-stimulatory signals for tumoricidal properties (A)
